One subsystem of Feist2007_EcMetabol_flux1 (BioModels MODEL3023609334), a genome-scale metabolic model of Escherichia coli: 307 reactions and 232 genes (part 3 of 3).

211. phosphatidylethanolamine transport via ABC system n C141 periplasm
   ATP [cytosol] + H2O [cytosol] + phosphatidylethanolamine ditetradec 7 enoyl n C141 [cytosol] => ADP [cytosol] + H [cytosol] + Phosphate [cytosol] + phosphatidylethanolamine ditetradec 7 enoyl n C141 [periplasm]
   Genes: msbA

212. phosphatidylethanolamine transport via ABC system n C160 periplasm
   ATP [cytosol] + H2O [cytosol] + phosphatidylethanolamine dihexadecanoyl n C160 [cytosol] => ADP [cytosol] + H [cytosol] + Phosphate [cytosol] + phosphatidylethanolamine dihexadecanoyl n C160 [periplasm]
   Genes: msbA

213. phosphatidylethanolamine transport via ABC system n C161 periplasm
   ATP [cytosol] + H2O [cytosol] + phosphatidylethanolamine dihexadec 9enoyl n C161 [cytosol] => ADP [cytosol] + H [cytosol] + Phosphate [cytosol] + phosphatidylethanolamine dihexadec 9enoyl n C161 [periplasm]
   Genes: msbA

214. phosphatidylethanolamine transport via ABC system n C180 periplasm
   ATP [cytosol] + H2O [cytosol] + phosphatidylethanolamine dioctadecanoyl n C180 [cytosol] => ADP [cytosol] + H [cytosol] + Phosphate [cytosol] + phosphatidylethanolamine dioctadecanoyl n C180 [periplasm]
   Genes: msbA

215. phosphatidylethanolamine transport via ABC system n C181 periplasm
   ATP [cytosol] + H2O [cytosol] + phosphatidylethanolamine dioctadec 11 enoyl n C181 [cytosol] => ADP [cytosol] + H [cytosol] + Phosphate [cytosol] + phosphatidylethanolamine dioctadec 11 enoyl n C181 [periplasm]
   Genes: msbA

216. phosphatidylglycerol transport via ABC system n C120 periplasm
   ATP [cytosol] + H2O [cytosol] + Phosphatidylglycerol didodecanoyl n C120 [cytosol] => ADP [cytosol] + H [cytosol] + Phosphate [cytosol] + Phosphatidylglycerol didodecanoyl n C120 [periplasm]
   Genes: msbA

217. phosphatidylglycerol transport via ABC system n C140 periplasm
   ATP [cytosol] + H2O [cytosol] + Phosphatidylglycerol ditetradecanoyl n C140 [cytosol] => ADP [cytosol] + H [cytosol] + Phosphate [cytosol] + Phosphatidylglycerol ditetradecanoyl n C140 [periplasm]
   Genes: msbA

218. phosphatidylglycerol transport via ABC system n C141 periplasm
   ATP [cytosol] + H2O [cytosol] + Phosphatidylglycerol ditetradec 7 enoyl n C141 [cytosol] => ADP [cytosol] + H [cytosol] + Phosphate [cytosol] + Phosphatidylglycerol ditetradec 7 enoyl n C141 [periplasm]
   Genes: msbA

219. phosphatidylglycerol transport via ABC system n C160 periplasm
   ATP [cytosol] + H2O [cytosol] + Phosphatidylglycerol dihexadecanoyl n C160 [cytosol] => ADP [cytosol] + H [cytosol] + Phosphate [cytosol] + Phosphatidylglycerol dihexadecanoyl n C160 [periplasm]
   Genes: msbA

220. phosphatidylglycerol transport via ABC system n C161 periplasm
   ATP [cytosol] + H2O [cytosol] + Phosphatidylglycerol dihexadec 9 enoyl n C161 [cytosol] => ADP [cytosol] + H [cytosol] + Phosphate [cytosol] + Phosphatidylglycerol dihexadec 9 enoyl n C161 [periplasm]
   Genes: msbA

221. phosphatidylglycerol transport via ABC system n C180 periplasm
   ATP [cytosol] + H2O [cytosol] + Phosphatidylglycerol dioctadecanoyl n C180 [cytosol] => ADP [cytosol] + H [cytosol] + Phosphate [cytosol] + Phosphatidylglycerol dioctadecanoyl n C180 [periplasm]
   Genes: msbA

222. phosphatidylglycerol transport via ABC system n C181 periplasm
   ATP [cytosol] + H2O [cytosol] + Phosphatidylglycerol dioctadec 11 enoyl n C181 [cytosol] => ADP [cytosol] + H [cytosol] + Phosphate [cytosol] + Phosphatidylglycerol dioctadec 11 enoyl n C181 [periplasm]
   Genes: msbA

223. phosphatidylglycerophosphate transport via ABC system n C120 periplasm
   ATP [cytosol] + H2O [cytosol] + Phosphatidylglycerophosphate didodecanoyl n C120 [cytosol] => ADP [cytosol] + H [cytosol] + Phosphate [cytosol] + Phosphatidylglycerophosphate didodecanoyl n C120 [periplasm]
   Genes: msbA

224. phosphatidylglycerophosphate transport via ABC system n C140 periplasm
   ATP [cytosol] + H2O [cytosol] + Phosphatidylglycerophosphate ditetradecanoyl n C140 [cytosol] => ADP [cytosol] + H [cytosol] + Phosphate [cytosol] + Phosphatidylglycerophosphate ditetradecanoyl n C140 [periplasm]
   Genes: msbA

225. phosphatidylglycerophosphate transport via ABC system n C141 periplasm
   ATP [cytosol] + H2O [cytosol] + Phosphatidylglycerophosphate ditetradec 7 enoyl n C141 [cytosol] => ADP [cytosol] + H [cytosol] + Phosphate [cytosol] + Phosphatidylglycerophosphate ditetradec 7 enoyl n C141 [periplasm]
   Genes: msbA

226. phosphatidylglycerophosphate transport via ABC system n C160 periplasm
   ATP [cytosol] + H2O [cytosol] + Phosphatidylglycerophosphate dihexadecanoyl n C160 [cytosol] => ADP [cytosol] + H [cytosol] + Phosphate [cytosol] + Phosphatidylglycerophosphate dihexadecanoyl n C160 [periplasm]
   Genes: msbA

227. phosphatidylglycerophosphate transport via ABC system n C161 periplasm
   ATP [cytosol] + H2O [cytosol] + Phosphatidylglycerophosphate dihexadec 9 enoyl n C161 [cytosol] => ADP [cytosol] + H [cytosol] + Phosphate [cytosol] + Phosphatidylglycerophosphate dihexadec 9 enoyl n C161 [periplasm]
   Genes: msbA

228. phosphatidylglycerophosphate transport via ABC system n C180 periplasm
   ATP [cytosol] + H2O [cytosol] + Phosphatidylglycerophosphate dioctadecanoyl n C180 [cytosol] => ADP [cytosol] + H [cytosol] + Phosphate [cytosol] + Phosphatidylglycerophosphate dioctadecanoyl n C180 [periplasm]
   Genes: msbA

229. phosphatidylglycerophosphate transport via ABC system n C181 periplasm
   ATP [cytosol] + H2O [cytosol] + Phosphatidylglycerophosphate dioctadec 11 enoyl n C181 [cytosol] => ADP [cytosol] + H [cytosol] + Phosphate [cytosol] + Phosphatidylglycerophosphate dioctadec 11 enoyl n C181 [periplasm]
   Genes: msbA

230. protoheme transport via ABC system periplasm, EC 3.6.3.41
   ATP [cytosol] + H2O [cytosol] + Protoheme [cytosol] => ADP [cytosol] + H [cytosol] + Phosphate [cytosol] + Protoheme [periplasm]
   Genes: ccmA and ccmB and ccmC

231. L phenylalanine reversible transport via proton symport periplasm
   H [periplasm] + L Phenylalanine [periplasm] <=> H [cytosol] + L Phenylalanine [cytosol]
   Genes: pheP or aroP

232. Pantothenate sodium symporter periplasm
   Sodium [periplasm] + R Pantothenate [periplasm] => Sodium [cytosol] + R Pantothenate [cytosol]
   Genes: panF

233. propanal transport via channel periplasm
   Propanal [cytosol] <=> Propanal [periplasm]

234. NaPropionate symporter periplasm
   Sodium [periplasm] + Propionate n C30 [periplasm] => Sodium [cytosol] + Propionate n C30 [cytosol]
   Genes: putP

235. 3 phenylpropionate transport via proton symport reversible periplasm
   H [periplasm] + Phenylpropanoate [periplasm] <=> H [cytosol] + Phenylpropanoate [cytosol]
   Genes: hcaT

236. L Prolinylglycine Pro Gly transport via ABC system periplasm
   ATP [cytosol] + H2O [cytosol] + L Prolinylglycine [periplasm] => ADP [cytosol] + H [cytosol] + Phosphate [cytosol] + L Prolinylglycine [cytosol]
   Genes: dppA and dppB and dppC and dppD and dppF

237. L proline transport via ABC system periplasm
   ATP [cytosol] + H2O [cytosol] + L Proline [periplasm] => ADP [cytosol] + H [cytosol] + Phosphate [cytosol] + L Proline [cytosol]
   Genes: proV and proW and proX

238. L proline reversible transport via proton symport periplasm
   H [periplasm] + L Proline [periplasm] <=> H [cytosol] + L Proline [cytosol]
   Genes: proP

239. NaProline L symporter periplasm
   Sodium [periplasm] + L Proline [periplasm] => Sodium [cytosol] + L Proline [cytosol]
   Genes: putP

240. psicoselysine transport via proton symport periplasm
   H [periplasm] + psicoselysine [periplasm] => H [cytosol] + psicoselysine [cytosol]
   Genes: frlA

241. putrescine transport via ABC system periplasm, EC 3.6.3.31
   ATP [cytosol] + H2O [cytosol] + Putrescine [periplasm] => ADP [cytosol] + H [cytosol] + Phosphate [cytosol] + Putrescine [cytosol]
   Genes: (ydcS and ydcT and ydcU and ydcV) or (potF and potG and potH and potI) or (potA and potB and potC and potD)

242. putrescineornithine antiporter periplasm
   Ornithine [cytosol] + Putrescine [periplasm] <=> Putrescine [cytosol] + Ornithine [periplasm]
   Genes: potE

243. arginineornithine antiporter periplasm
   Ornithine [cytosol] + L Arginine [periplasm] <=> L Arginine [cytosol] + Ornithine [periplasm]
   Genes: ydgI

244. Arginineagmatine antiport periplasm
   Agmatine [cytosol] + L Arginine [periplasm] <=> L Arginine [cytosol] + Agmatine [periplasm]
   Genes: adiC

245. L arginine transport out via proton antiport cytoplasm to periplasm
   L Arginine [cytosol] + H [periplasm] => H [cytosol] + L Arginine [periplasm]
   Genes: argO

246. L arginine transport via ABC system periplasm, EC 3.6.3.21
   ATP [cytosol] + H2O [cytosol] + L Arginine [periplasm] => ADP [cytosol] + L Arginine [cytosol] + H [cytosol] + Phosphate [cytosol]
   Genes: (argT and hisM and hisP and hisQ) or (artI and artJ and artM and artP and artQ)

247. ornithine transport via ABC system periplasm, EC 3.6.3.21
   ATP [cytosol] + H2O [cytosol] + Ornithine [periplasm] => ADP [cytosol] + H [cytosol] + Ornithine [cytosol] + Phosphate [cytosol]
   Genes: argT and hisM and hisP and hisQ

248. putrescine transport in via proton symport
   H [periplasm] + Putrescine [periplasm] => H [cytosol] + Putrescine [cytosol]
   Genes: puuP or potE

249. D ribose transport via ABC system periplasm, EC 3.6.3.17
   ATP [cytosol] + H2O [cytosol] + D Ribose [periplasm] => ADP [cytosol] + H [cytosol] + Phosphate [cytosol] + D Ribose [cytosol]
   Genes: (yjfF and ytfQ and ytfR and ytfT) or (rbsA and rbsB and rbsC and rbsD) or (alsA and alsB and alsC)

250. L rhamnose transport via proton symport periplasm
   H [periplasm] + L Rhamnose [periplasm] => H [cytosol] + L Rhamnose [cytosol]
   Genes: rhaT

251. D sorbitol transport via PEPPyr PTS periplasm
   Phosphoenolpyruvate [cytosol] + D Sorbitol [periplasm] => Pyruvate [cytosol] + D Sorbitol 6 phosphate [cytosol]
   Genes: ptsH and ptsI and srlA and srlB and srlE

252. L serine reversible transport via proton symport periplasm
   H [periplasm] + L Serine [periplasm] <=> H [cytosol] + L Serine [cytosol]
   Genes: sdaC or tdcC

253. L serine via sodium symport periplasm
   Sodium [periplasm] + L Serine [periplasm] => Sodium [cytosol] + L Serine [cytosol]
   Genes: sstT

254. shikimate transport in via proton symport periplasm
   H [periplasm] + Shikimate [periplasm] => H [cytosol] + Shikimate [cytosol]
   Genes: shiA

255. spermidine transport via ABC system periplasm, EC 3.6.3.31
   ATP [cytosol] + H2O [cytosol] + Spermidine [periplasm] => ADP [cytosol] + H [cytosol] + Phosphate [cytosol] + Spermidine [cytosol]
   Genes: (potA and potB and potC and potD) or (ydcS and ydcT and ydcU and ydcV)

256. sucrose transport via PEPPyr periplasm
   Phosphoenolpyruvate [cytosol] + Sucrose [periplasm] => Pyruvate [cytosol] + Sucrose 6 phosphate [cytosol]
   Genes: crr and murP and ptsH and ptsI

257. sulfoacetate transport via ABC system periplasm
   ATP [cytosol] + H2O [cytosol] + sulfoacetate [periplasm] => ADP [cytosol] + H [cytosol] + Phosphate [cytosol] + sulfoacetate [cytosol]
   Genes: ssuA and ssuB and ssuC

258. taurine transport via ABC system periplasm, EC 3.6.3.36
   ATP [cytosol] + H2O [cytosol] + Taurine [periplasm] => ADP [cytosol] + H [cytosol] + Phosphate [cytosol] + Taurine [cytosol]
   Genes: tauA and tauB and tauC

259. thioldisulfide reductase DsbC
   fused thioldisulfide interchange protein reduced [cytosol] + protein disulfide isomerase II oxidized [periplasm] => fused thioldisulfide interchange protein oxidized [cytosol] + protein disulfide isomerase II reduced [periplasm]
   Genes: dsbC and dsbD

260. thioldisulfide reductase DsbG
   fused thioldisulfide interchange protein reduced [cytosol] + periplasmic disulfide isomerasethiol disulphide oxidase oxidized [periplasm] => fused thioldisulfide interchange protein oxidized [cytosol] + periplasmic disulfide isomerasethiol disulphide oxidase reduced [periplasm]
   Genes: dsbD and dsbG

261. thymidine transport in via proton symport periplasm
   H [periplasm] + Thymidine [periplasm] => H [cytosol] + Thymidine [cytosol]
   Genes: nupG or nupC

262. thymidine transport in via proton symport reversible periplasm
   H [periplasm] + Thymidine [periplasm] <=> H [cytosol] + Thymidine [cytosol]
   Genes: xapB

263. thiamine transport via ABC system periplasm
   ATP [cytosol] + H2O [cytosol] + Thiamin [periplasm] => ADP [cytosol] + H [cytosol] + Phosphate [cytosol] + Thiamin [cytosol]
   Genes: thiB and thiP and thiQ

264. thymine transport out via proton antiport periplasm
   Thymine [cytosol] + H [periplasm] => H [cytosol] + Thymine [periplasm]

265. trehalose transport via PEPPyr PTS periplasm, EC 2.7.1.69
   Phosphoenolpyruvate [cytosol] + Trehalose [periplasm] => Pyruvate [cytosol] + alpha alpha Trehalose 6 phosphate [cytosol]
   Genes: crr and ptsH and ptsI and treB

266. L tryptophan reversible transport via proton symport periplasm
   H [periplasm] + L Tryptophan [periplasm] <=> H [cytosol] + L Tryptophan [cytosol]
   Genes: aroP or mtr or tnaB

267. L tyrosine reversible transport via proton symport periplasm
   H [periplasm] + L Tyrosine [periplasm] <=> H [cytosol] + L Tyrosine [cytosol]
   Genes: tyrP or aroP or pheP

268. uracil transport in via proton symport periplasm
   H [periplasm] + Uracil [periplasm] => H [cytosol] + Uracil [cytosol]
   Genes: uraA

269. uracil transport in via proton symport reversible periplasm
   H [periplasm] + Uracil [periplasm] <=> H [cytosol] + Uracil [cytosol]
   Genes: rutG

270. Urea transport via facilitate diffusion periplasm
   Urea [periplasm] <=> Urea [cytosol]
   Genes: glpF

271. uridine transport in via proton symport periplasm
   H [periplasm] + Uridine [periplasm] => H [cytosol] + Uridine [cytosol]
   Genes: nupG or nupC

272. uridine transport in via proton symport reversible periplasm
   H [periplasm] + Uridine [periplasm] <=> H [cytosol] + Uridine [cytosol]
   Genes: xapB

273. L valine transport via ABC system periplasm
   ATP [cytosol] + H2O [cytosol] + L Valine [periplasm] => ADP [cytosol] + H [cytosol] + Phosphate [cytosol] + L Valine [cytosol]
   Genes: livF and livG and livH and livJ and livM

274. L valine reversible transport via proton symport periplasm
   H [periplasm] + L Valine [periplasm] <=> H [cytosol] + L Valine [cytosol]
   Genes: brnQ

275. xanthine transport in via proton symport periplasm
   H [periplasm] + Xanthine [periplasm] => H [cytosol] + Xanthine [cytosol]
   Genes: xanP

276. xanthine reversible transport periplasm
   Xanthine [periplasm] <=> Xanthine [cytosol]

277. Xanthosine transport via proton symport periplasm
   H [periplasm] + Xanthosine [periplasm] <=> H [cytosol] + Xanthosine [cytosol]
   Genes: xapB

278. L xylulose transport in via proton symport periplasm
   H [periplasm] + L Xylulose [periplasm] => H [cytosol] + L Xylulose [cytosol]
   Genes: yiaM and yiaN and yiaO

279. D xylose transport via ABC system periplasm
   ATP [cytosol] + H2O [cytosol] + D Xylose [periplasm] => ADP [cytosol] + H [cytosol] + Phosphate [cytosol] + D Xylose [cytosol]
   Genes: xylF and xylG and xylH

280. D xylose transport in via proton symport periplasm
   H [periplasm] + D Xylose [periplasm] => H [cytosol] + D Xylose [cytosol]
   Genes: xylE

281. L arabinose transport via ABC system periplasm, EC 3.6.3.17
   ATP [cytosol] + H2O [cytosol] + L Arabinose [periplasm] => ADP [cytosol] + L Arabinose [cytosol] + H [cytosol] + Phosphate [cytosol]
   Genes: araF and araG and araH

282. L arabinose transport via proton symport periplasm
   L Arabinose [periplasm] + H [periplasm] <=> L Arabinose [cytosol] + H [cytosol]
   Genes: araE

283. L arabinose transport via proton antiport periplasm
   L Arabinose [cytosol] + H [periplasm] => H [cytosol] + L Arabinose [periplasm]
   Genes: ydeA

284. LysineCadaverine antiporter periplasm
   1 5 Diaminopentane [cytosol] + H [periplasm] + L Lysine [periplasm] => H [cytosol] + L Lysine [cytosol] + 1 5 Diaminopentane [periplasm]
   Genes: cadB

285. L lysine transport out via proton antiport cytoplasm to periplasm
   L Lysine [cytosol] + H [periplasm] => H [cytosol] + L Lysine [periplasm]
   Genes: argO

286. L lysine transport via ABC system periplasm, EC 3.6.3.21
   ATP [cytosol] + H2O [cytosol] + L Lysine [periplasm] => ADP [cytosol] + H [cytosol] + L Lysine [cytosol] + Phosphate [cytosol]
   Genes: argT and hisM and hisP and hisQ

287. L lysine transport in via proton symport periplasm
   H [periplasm] + L Lysine [periplasm] => H [cytosol] + L Lysine [cytosol]
   Genes: lysP

288. D carnitine transport via ABC system periplasm
   ATP [cytosol] + H2O [cytosol] + D Carnitine [periplasm] => ADP [cytosol] + D Carnitine [cytosol] + H [cytosol] + Phosphate [cytosol]
   Genes: proV and proW and proX

289. D carnitine outward transport H antiport
   D Carnitine [periplasm] + H [periplasm] <=> D Carnitine [cytosol] + H [cytosol]
   Genes: proP

290. L carnitineD carnitine antiporter periplasm
   D Carnitine [cytosol] + L Carnitine [periplasm] => L Carnitine [cytosol] + D Carnitine [periplasm]
   Genes: caiT

291. L cysteine export via ABC system cytoplasm to periplasm, EC 3.6.3.21
   ATP [cytosol] + L Cysteine [cytosol] + H2O [cytosol] => ADP [cytosol] + H [cytosol] + Phosphate [cytosol] + L Cysteine [periplasm]
   Genes: cydC and cydD

292. L cysteine uptake via ABC system periplasm, EC 3.6.3.21
   ATP [cytosol] + H2O [cytosol] + L Cysteine [periplasm] => ADP [cytosol] + L Cysteine [cytosol] + H [cytosol] + Phosphate [cytosol]

293. L cysteine export via facilitated transport
   L Cysteine [cytosol] => L Cysteine [periplasm]
   Genes: eamB or eamA

294. formate transport via proton symport uptake only periplasm
   Formate [periplasm] + H [periplasm] => Formate [cytosol] + H [cytosol]
   Genes: focA or focB

295. formate transport via diffusion cytoplasm to periplasm
   Formate [cytosol] => Formate [periplasm]
   Genes: focA or focB

296. glutathione export via ABC system cytoplasm to periplasm
   ATP [cytosol] + Reduced glutathione [cytosol] + H2O [cytosol] => ADP [cytosol] + H [cytosol] + Phosphate [cytosol] + Reduced glutathione [periplasm]
   Genes: cydC and cydD

297. Reduced glutathione via ABC system periplasm
   ATP [cytosol] + H2O [cytosol] + Reduced glutathione [periplasm] => ADP [cytosol] + Reduced glutathione [cytosol] + H [cytosol] + Phosphate [cytosol]
   Genes: gsiA and gsiB and gsiC and gsiD

298. Indole transport via proton symport irreversible periplasm
   H [cytosol] + Indole [cytosol] => H [periplasm] + Indole [periplasm]
   Genes: acrE and acrF

299. Indole transport via proton symport reversible periplasm
   H [periplasm] + Indole [periplasm] <=> H [cytosol] + Indole [cytosol]
   Genes: mtr

300. Lactose transport via proton aniport periplasm
   Lactose [cytosol] + H [periplasm] => H [cytosol] + Lactose [periplasm]
   Genes: setB or setA or ydeA

301. Lactose transport via proton symport periplasm
   H [periplasm] + Lactose [periplasm] <=> H [cytosol] + Lactose [cytosol]
   Genes: lacY

302. melibiose transport in via symport periplasm
   H [periplasm] + Melibiose [periplasm] => H [cytosol] + Melibiose [cytosol]
   Genes: melB

303. melibiose transport in via antiport periplasm
   Melibiose [cytosol] + H [periplasm] => H [cytosol] + Melibiose [periplasm]
   Genes: ydeA

304. L threonine transport via ABC system periplasm
   ATP [cytosol] + H2O [cytosol] + L Threonine [periplasm] => ADP [cytosol] + H [cytosol] + Phosphate [cytosol] + L Threonine [cytosol]
   Genes: livF and livG and livH and livJ and livM

305. L threonine efflux transport via proton antiport periplasm
   L Threonine [cytosol] + H [periplasm] => H [cytosol] + L Threonine [periplasm]
   Genes: rhtA or rhtC

306. L threonine reversible transport via proton symport periplasm
   H [periplasm] + L Threonine [periplasm] <=> H [cytosol] + L Threonine [cytosol]
   Genes: tdcC

307. L threonine via sodium symport periplasm
   Sodium [periplasm] + L Threonine [periplasm] => Sodium [cytosol] + L Threonine [cytosol]
   Genes: sstT

Subsystem: Transport  Inner Membrane